Pathway figure: Two-Stage pH Control Strategy Based on the pH Preference of Acetoin Reductase Regulates Acetoin and 2,3-Butanediol Distribution in Bacillus subtilis
Paper: Two-Stage pH Control Strategy Based on the pH Preference of Acetoin Reductase Regulates Acetoin and 2,3-Butanediol Distribution in Bacillus subtilis . Xian Zhang, et al. PLoS One. 2014;9(3):e91187. PMC3946754, F1

Caption: ALS: α-acetolactic acid synthase; ALDC: α-acetolactic acid decarboxylase; AR/BDH: acetoin reductase/2,3-butanediol dehydrogenase.
